Relations of Homo sapiens TOR4A in Comparative Toxicogenomics Database, through Pathway Commons
This database curates links between chemicals and genes. Its gene-to-gene pairs are inferred by rule, often only because both genes are linked to the same chemical, so the cited papers may not show a direct effect.

TOR4A has its expression controlled by INS [PMID 28628672]; NOG [PMID 27188386].
TOR4A is affected by 2-palmitoylglycerol [PMID 37199045]; 3-isobutyl-1-methyl-7H-xanthine [PMID 28628672]; N(alpha)-methyl-L-tryptophan [PMID 31054353]; aflatoxin B1 [PMID 22100608]; aristolochic acid A [PMID 33212167]; benzo[a]pyrene [PMID 27901495, 32234424]; bisphenol A [PMID 28628672, 29275510]; copper(II) sulfate [PMID 19549813]; cyclosporin A [PMID 25562108]; dexamethasone [PMID 28628672]; dorsomorphin [PMID 27188386]; hydroquinone O-beta-D-glucopyranoside [PMID 17103032]; indometacin [PMID 28628672]; iron dichloride [PMID 35984750]; ivermectin [PMID 32959892]; kojic acid [PMID 16595896]; lead(0) [PMID 19921347]; ozone [PMID 35430440]; prothioconazole [PMID 35048155]; ribonucleotide; triclosan [PMID 30510588]; urethane [PMID 28818685]; valproic acid [PMID 25979313, 28001369, 29154799]; vorinostat [PMID 27188386].